Catechin
Bos taurus, Comparative Toxicogenomics Database, MeSH D002392

Catechin binds to protein:
- ALB (PMID 22024460)

Interactions in context:
- Cadmium inhibits the reaction [Catechin binds to ALB protein] (PMID 22024460)
- Catechin inhibits the reaction [Pyruvaldehyde results in increased metabolism of ALB protein] (PMID 20211157)
- Lead affects the reaction [Catechin binds to ALB protein] (PMID 22024460)
- Mercury affects the reaction [Catechin binds to ALB protein] (PMID 22024460)
